gibberellin A20 (cpd40021) in ModelSEED biochemistry

formula C19H23O5, charge -1; SMILES C=C1C[C@]23C[C@@]1(O)CC[C@H]2[C@@]12CCC[C@@](C)(C(=O)O1)[C@H]2[C@@H]3C(=O)[O-]; InChIKey OXFPYCSNYOFUCH-KQBHUUJHSA-M

Synonyms: (1R,2R,5S,8S,9S,10R,11R)-5-hydroxy-11-methyl-6-methylidene-16-oxo-15-oxapentacyclo[9.3.2.1(5,8).0(1,10).0(2,8)]heptadecane-9-carboxylate; 7alpha-hydroxy-1beta-methyl-8-methylidene-13-oxo-4a,1alpha-epoxymethano-4aalpha,4bbeta-gibbane-10beta-carboxylate

ChEBI 58526

Formed in:
- 3 O2 + 2 2-Oxoglutarate + H+ + Gibberellin A53 => 2 H2O + 3 CO2 + 2 Succinate + gibberellin A20 (rxn54932)
- O2 + H+ + Gibberellin 19 => H2O + CO2 + gibberellin A20 (rxn54933)
Consumed in:
- O2 + 2-Oxoglutarate + gibberellin A20 => CO2 + Succinate + gibberellin A1 (rxn48599)
- S-Adenosyl-L-methionine + gibberellin A20 <=> S-Adenosyl-homocysteine + gibberellin A20 methyl ester (rxn50471)